Target: UCP3
Organism: Homo sapiens
Identifier: P55916
Protein name: Putative mitochondrial transporter UCP3

Regulation collected from pathway and interaction resources:
1. Signalling regulators without a cited paper, each activates UCP3: SRSF1 [Wang]
2. MYOD1 (Myoblast determination protein 1) induces transcription of UCP3 [ExTRI, GEREDB, NTNU.Curated; PMID 12843208, 17204145, 17884810, 18047787]
3. PPARA (Peroxisome proliferator-activated receptor alpha) induces transcription of UCP3 [ExTRI, NTNU.Curated, RegNetwork, TRED, DoRothEA confidence D; PMID 10329378, 12843208, 16857752, 17204145]
4. ATF1 (Cyclic AMP-dependent transcription factor ATF-1) induces transcription of UCP3 [ExTRI, NTNU.Curated; PMID 18579531]
5. FOXP3 (Forkhead box protein P3) regulates transcription of UCP3 [HTRIdb; PMID 20554955]
6. HAND2 (Heart- and neural crest derivatives-expressed protein 2) induces transcription of UCP3 [GOA; PMID 24161931]
7. MYC (Myc proto-oncogene protein) induces transcription of UCP3 [DoRothEA-A, HOCOMOCO, HTRI, HTRIdb, JASPAR, RegNetwork, TRED, DoRothEA confidence A; PMID 12695333]
8. PPARD (Peroxisome proliferator-activated receptor delta) induces transcription of UCP3 [ExTRI, NTNU.Curated, RegNetwork, TRED, DoRothEA confidence D; PMID 12843208]
9. PPARG (Peroxisome proliferator-activated receptor gamma) induces transcription of UCP3 [ExTRI, NTNU.Curated; PMID 24391766]
10. RXRA (Retinoic acid receptor RXR-alpha) induces transcription of UCP3 [NTNU.Curated; PMID 17204145]
11. SIRT1 (NAD-dependent protein deacetylase sirtuin-1) represses transcription of UCP3 [Pavlidis2021; PMID 19553684]
12. Binding partners, no direction known: YWHAB [HPRD, SPIKE; PMID 10785390, 16189514]; YWHAQ [HPRD, Lit-BM-17, SPIKE; PMID 10785390, 16713569]

Intercellular roles and location: intracellular, receptor, transmembrane